Reaction: 2-oxoglutarate (MNXM1368744) + O2 (MNXM735438) + 7-deoxycylindrospermopsin (MNXM747300) = CO2 (MNXM13) + succinate (MNXM25) + 7-epi-cylindrospermopsin (MNXM747301)
Mass and charge balanced.

The same reaction in each source database:
- MetaCyc: 7-deoxycylindrospermopsin + dioxygen + 2-oxoglutarate => 7-epi-cylindrospermopsin + succinate + CO2
- Rhea: 7-deoxycylindrospermopsin + 2-oxoglutarate + O2 = 7-epi-cylindrospermopsin + succinate + CO2

Names: 7-deoxycylindrospermopsin hydroxylase
EC numbers: 1.14.11.70 (7-deoxycylindrospermopsin hydroxylase)
Source identifiers: MetaCyc RXN-20454, Rhea 61612
MetaNetX MNXR171684
